S-methyl glutathione
Homo sapiens, Comparative Toxicogenomics Database, MeSH C017514

Interactions in context:
- S-methyl glutathione inhibits the reaction [ADH5 protein results in increased reduction of S-Nitrosoglutathione] (PMID 19428350)
- S-methyl glutathione inhibits the reaction [chelerythrine results in increased cleavage of CASP3 protein] (PMID 26124276)

Effects on cell and tissue processes:
- S-methyl glutathione inhibits the reaction [chelerythrine results in increased positive regulation of cysteine-type endopeptidase activity involved in execution phase of apoptosis], in Neural Stem Cells, Cell Line, Tumor (PMID 26124276)
- S-methyl glutathione inhibits the reaction [chelerythrine results in increased positive regulation of necrotic cell death], in Neural Stem Cells, Cell Line, Tumor (PMID 26124276)
